Caption: This model illustrates the circadian rhythm in chicken cone photoreceptors. Light and dark (day and night) signals from the environment enter the photoreceptor through CNGCs, which are essential in phototransduction. The light/dark signals through the ‘circadian input’ pathway entrain the photoreceptor core oscillator that cause the photoreceptor to be synchronized with the environment. From the core oscillator through the ‘circadian output,’ the activities of different molecules, including CNGCs, L-VGCCs, and retinoschisin are under circadian regulation, and the ‘circadian output’ is composed of a series of signaling pathways. Calcium influx through L-VGCCs causes changes in the signaling involved in the ‘circadian input’ pathway that regulates the core oscillator genes and cAMP signaling, and further regulates the gene and protein expression of AANAT and melatonin production (as indicated by the red dotted arrows). The circadian regulation of CNGCs and L-VGCCs in retinal photoreceptors represents an adaptation to enhance the stability of retinal circadian oscillators. It demonstrates a model that presented, in which the elements that lead to entrainment or modulation of the core oscillators (e.g. CNGCs and L-VGCCs) can themselves be regulated by the oscillators. One feature of this model is that it contains additional feedback loops that can markedly enhance the stability of the overall oscillator system at the cellular level (photoreceptors only) and maybe at the retinal network level (the retinal oscillators). Dotted arrows indicate multiple steps currently not known, while the solid arrows represent known signaling. The Ras, Erk, and CaMKII signaling pathway serves as a common circadian output to regulate the circadian rhythms of CNGCs, L-VGCCs, and retinoschisin in photoreceptors. The circadian regulation of CNGCs involves tyrosine phosphorylation on an auxiliary subunit, in which the phosphorylation is high during the day corresponding to when CNGCs have a lower affinity to cGMP. The circadian phase-dependent regulation of CNGCs by dopamine and somatostatin is represented by brown and purple dotted arrows, respectively. The circadian regulation of L-VGCCs involves the regulation of L-VGCCα1 mRNA and protein expression, as well as the plasma membrane insertion and retention of L-VGCCα1. Circadian regulation of AANAT and melatonin production is partially through the circadian rhythm of cAMP production and direct regulation of AANAT mRNA expression by the core oscillator genes. The purple dotted arrow represents the circadian regulation of transcription and translation of L-VGCCα1 subunits. Functional expression of both L-VGCCα1 and retinoschisin are high at night, and there is a bidirectional feedback regulation between them. Blue dotted arrows indicate that the secretion of melatonin and retinoschisin is under the control of L-VGCCs. The green dotted arrow represents the positive feedback regulation of retinoschisin on L-VGCCα1 subunit retention in the plasma membrane. The red dotted arrow represents the circadian input from the calcium influx through the L-VGCCs. AANAT, aryl-alkylamine N-acetyltransferase; Ca2+, calcium ion; CaMKII, calcium–calmodulin kinase II; CNGC, cGMP-gated cation channel (β, the β subunit of CNGC; p, tyrosine phosphorylation on the CNGCβ subunit); DA, dopamine; D2: dopamine D2 receptor; G, G protein; L-VGCCα1, L-type voltage-gated calcium channel α1 subunit; SS, somatostatin; SSR, somatostatin receptor.
Paper: Circadian regulation of ion channels and their functions. Gladys Y.-P. Ko, et al. J Neurochem. ;110(4):1150. PMC2819050, Fig. 3
Pathway figure: This model illustrates the circadian rhythm in chicken cone photoreceptors
